Regulon: DMR_45340 regulon
Organism: Desulfovibrio magneticus RS-1
Source: RegPrecise 3
Regulator type: Transcription factor
Size: 2 genes in 2 operons
Method: comparative genomics reconstruction; positions are relative to the first gene's start codon
Regulator family: ArsR
Regulator locus tag: DMR_45340
Regulog: DMR_45340 - Desulfovibrionales

Regulated operons:
Operon DMR_45350
  Site: TAGTTCGTAAAAACGGAACAA at -86 (score 6.3)
  DMR_45350: putative hydrolase
Operon DMR_45340
  Site: TTGTTCCGTTTTTACGAACTA at -92 (score 6.3)
  DMR_45340: ArsR family transcriptional regulator
